Reaction: Protein N6,N6,N6-trimethyl-L-lysine (MNXM736897) [side 1] = Protein N6,N6,N6-trimethyl-L-lysine (MNXM736897) [side 2]
Mass and charge balanced. Transport between compartments.
Compounds:
- Protein N6,N6,N6-trimethyl-L-lysine (MNXM736897; chebi:8551), C10H20N3O2*2, charge 1, SMILES [*]NC(=O)[C@H](CCCC[N+](C)(C)C)NC([*])=O

The same reaction in each source database:
- BiGG: Protein N6,N6,N6-trimethyl-L-lysine [endoplasmic reticulum] = Protein N6,N6,N6-trimethyl-L-lysine [nucleus]

Names: Protein trimethyl lysine transport (nucleus to ER)

Source identifiers: BiGG NTMELYStner
MetaNetX MNXR102039
